Type: phenotype
Organism: Homo sapiens

Curated causal relations that act on it:
- ARF6 (ADP-ribosylation factor 6) up-regulates [this phenotype].
  Evidence (PMID 39000072; Homo sapiens): ARF6 plays a role in the promotion of the recycling of macropinosomes to the plasma membrane

Regulated entity: Macropinosomes recycle
Identifier: SIGNOR-PH230